Automatic matches of the figure's words to Homo sapiens gene names (unchecked): G6PD, PGK1, LDHA, PDK1
Automatic matches of the figure's words to Mus musculus gene names (unchecked): Pgk1, pk, Ldha, Pdk1

Caption: Summary of altered glucose metabolism in MCF10A-ras cells. MCF10A-ras cells exhibited enhanced glycolytic activity and lactate production, decreased glucose flux through the tricarboxylic acid (TCA) cycle, as well as a potential increase in glucose utilization in the pentose phosphate pathway. GLUT1, glucose transporter 1; SGLT1, sodium dependent glucose transporter1; HK2, hexokinase 2; PGK1, phosphoglycerate kinase1; PK, pyruvate kinase; PKM1, pyruvate kinase isoform M1; LDHA, lactate dehydrogenase A; PDH, pyruvate dehydrogenase; PDK1, pyruvate dehydrogenase kinase 1; G6PD, glucose-6-phosphate dehydrogenase.
Paper: Altered Glucose Metabolism in Harvey-ras Transformed MCF10A Cells. Wei Zheng, et al. Mol Carcinog. ;54(2):111-120. PMC4467525, F5
Pathway figure: Summary of altered glucose metabolism in MCF10A-ras cells
